MNXR202832: reaction in the MetaNetX namespace

Reaction: (+)-penichrysol + diphosphate = (2E,6E,10E)-geranylgeranyl diphosphate + H2O
Mass and charge balanced.
Compounds:
- (+)-penichrysol (MNXM1129869; chebi:177897), C20H34O, charge 0, SMILES C[C@H]1CC[C@@H](O)[C@]2(C)CC[C@H]3[C@@H]4C(C)(C)CC[C@]4(C)C[C@]132
- diphosphate (MNXM11; chebi:33019), HO7P2, charge -3, SMILES [H]OP(=O)([O-])OP(=O)([O-])[O-]
- (2E,6E,10E)-geranylgeranyl diphosphate (MNXM728266; chebi:58756), C20H33O7P2, charge -3, SMILES CC(C)=CCC/C(C)=C/CC/C(C)=C/CC/C(C)=C/COP(=O)([O-])OP(=O)([O-])[O-]
- H2O (WATER; mnx:WATER), H2O, charge 0, SMILES [H]O[H]

The same reaction in each source database:
- Rhea 78403: (2E,6E,10E)-geranylgeranyl diphosphate + H2O = (+)-penichrysol + diphosphate
